cdk11
Schizosaccharomyces pombe, Gene Ontology annotations (PomBase)

Regulator gene: SPBC18H10.15, Cdk11-cyclinL compex kinase subunit Cdk11

Targets (2):
- pmc3 (SPAC17C9.05c), mediator complex subunit Med27: target of cyclin-dependent protein serine/threonine kinase activity, mutant phenotype, PMID 23122962
- pmc4 (SPBC1105.06), mediator complex subunit Med4: target of cyclin-dependent protein serine/threonine kinase activity, mutant phenotype, PMID 23122962
